SLC24A4 (Homo sapiens): relations recorded in Comparative Toxicogenomics Database
Gene-to-gene relations here were derived automatically, often by joining two papers through a shared chemical. They need not mean that one gene acts on the other.

SLC24A4 has its expression controlled by IFNA1 [PMID 20370541]; IFNA13 [PMID 20370541].
SLC24A4 has its state changed by CXCL8 [PMID 25435355, 28238931]; HSPA1A [PMID 25435355, 31730894].
SLC24A4 is affected by Arsenic [PMID 25304211]; CGP 52608 [PMID 28238834]; N-methyl-4-phenylpyridinium [PMID 24810058]; Resveratrol [PMID 23557933]; aflatoxin B1 [PMID 30157460]; all-trans-retinoic acid [PMID 33167477]; arsenite(3-) [PMID 23974009]; atrazine [PMID 22378314]; benzo[a]pyrene [PMID 25435355, 27901495]; bisphenol A [PMID 25181051, 30816183, 31715268, 34947998]; ethylparaben [PMID 37690743]; pentanal [PMID 26079696]; rotenone [PMID 29955902]; silicon dioxide [PMID 25895662]; zidovudine [PMID 20370541].
SLC24A4 is in a complex with RORA.